Organism: Homo sapiens
Source: CollecTRI2 (part 2 of 3)
Regulator class: DNA-binding transcription factor
Content: signed links from curated resources and from text mining of abstracts (ExTRI2); counts in brackets are statements of an increase or a decrease

Activated targets, continued:
- CHST4: TRRUST; PMID 22446378
- UGDH: ExTRI2, TRRUST, TFactS, GEREDB, DoRothEA_A (4 up, 0 down); PMID 16002992, 12682078, 18717819
- FOLR3: GEREDB; PMID 12706891
- NEU1: TFactS; PMID 14597183
- YAP1: ExTRI2; PMID 33146712
- FOXM1: TRRUST, NTNU Curated (5 up, 0 down); PMID 20372080, 23598278
- PPARG: ExTRI2, NTNU Curated; PMID 22455954
- UGT1A6: DoRothEA_A; PMID 15933209, 11544200
- LDHC: TRRUST, GEREDB; PMID 18930904
- PSIP1: TRRUST, NTNU Curated (2 up, 0 down); PMID 22019592, 23386123, 22615874
- PPP2R1B (protein phosphatase 2 scaffold subunit Abeta): NTNU Curated; PMID 22827437
- TCL1A: NTNU Curated (2 up, 0 down); PMID 12421830
- BMP2: TFactS; PMID 10035
- BIRC5: HTRI, TRRUST, NTNU Curated, DoRothEA_A (9 up, 1 down); PMID 17124180, 22334592, 17350596, 17876054, 18175117, 19120021, 20660371, 21093004 and 4 more
- ACSS2: TFactS; PMID 11435428
- TYMS (thymidylate synthetase): ExTRI2, HTRI, TRRUST, TFactS, NTNU Curated, DoRothEA_A; PMID 10875244, 9218479, 11855856, 37894370
- BGN: ExTRI2, NTNU Curated (2 up, 0 down); PMID 15372625, 23393390
- RB1: ExTRI2, TFactS, NTNU Curated, DoRothEA_A (2 up, 0 down); PMID 18801742, 15618023, 12760745, 27663075
- TCN2 (transcobalamin 2): HTRI, TRRUST, GEREDB, NTNU Curated, DoRothEA_A; PMID 9774437, 9632663
- ADA: TRRUST, TFactS, DoRothEA_A (2 up, 0 down); PMID 8127716, 12760745
- TIMP1: ExTRI2, HTRI, TRRUST, TFactS, NTNU Curated, DoRothEA_A (7 up, 1 down); PMID 11830330, 15048879, 22415074, 11348466, 16931573, 24113427
- CDH11: NTNU Curated; PMID 24130169
- CCL20 (C-C motif chemokine ligand 20): ExTRI2, TFactS, NTNU Curated; PMID 12414801, 25130722
- ATP2C1: TRRUST, SIGNOR, NTNU Curated (3 up, 0 down); PMID 15955096
- NKX3-1: GOA, GEREDB (2 up, 0 down); PMID 19263243
- CACNA1G: SIGNOR (2 up, 0 down); PMID 23868804
- TERC (telomerase RNA component): NTNU Curated; PMID 19106100
- DHCR7: TFactS
- CLDN19: NTNU Curated; PMID 15589828
- PHGDH: TRRUST, SIGNOR (3 up, 0 down); PMID 18378410
- MUC2: HTRI, TRRUST, TFactS, DoRothEA_A (3 up, 0 down); PMID 9224654, 12077147, 11212251, 12082130
- CDC25B (cell division cycle 25B): TFactS, NTNU Curated (1 up, 1 down); PMID 21242964
- RELA: TRRUST, TFactS, DoRothEA_A (2 up, 0 down); PMID 20538607, 11964305, 9151857, 8450395
- KIT: HTRI, TRRUST, TFactS, NTNU Curated, Pavlidis2021, DoRothEA_A (3 up, 0 down); PMID 9834219, 24008320, 20833840
- CITED2: ExTRI2; PMID 26687824
- NF1 (neurofibromin 1): TRRUST, TFactS; PMID 10435592, 14647436
- F2: TFactS, GEREDB; PMID 12911579
- SERPINE2: NTNU Curated (2 up, 0 down); PMID 21436258, 8268720, 8764573
- THBD: ExTRI2, HTRI, TRRUST, TFactS, SIGNOR, DoRothEA_A (5 up, 0 down); PMID 11036068, 22406829, 12576329
- CDKN2A: ExTRI2, HTRI, TRRUST, NTNU Curated, DoRothEA_A (5 up, 0 down); PMID 10649433, 21830402, 17370299, 22025288, 29931577
- GLTP: NTNU Curated; PMID 20974858
- TNC: TRRUST, SIGNOR, NTNU Curated (4 up, 0 down); PMID 15001984, 10618716, 16245312
- TKT: NTNU Curated (2 up, 0 down); PMID 8845379, 9778032
- HSF1: TFactS
- HDAC4: ExTRI2, TRRUST, DoRothEA_A (3 up, 0 down); PMID 16280357, 28154524
- BCL2: HTRI, TRRUST, TFactS, DoRothEA_A (2 up, 0 down); PMID 10542244
- IKBKB: NTNU Curated; PMID 23784082
- EHD1: ExTRI2; PMID 35485206
- VCAM1: NTNU Curated; PMID 7499419
- IL12B (interleukin 12B): HTRI, TFactS, CytReg, NTNU Curated, DoRothEA_A (2 up, 2 down); PMID 19134014, 15270850, 20121399
- TERT: ExTRI2, HTRI, TRRUST, TFactS, NTNU Curated, DoRothEA_A (5 up, 2 down); PMID 12151407, 18754863, 21132266, 21553143, 10637317, 14611815, 18093727, 19843528 and 10 more
- TRPV1: NTNU Curated (2 up, 0 down); PMID 21645329
- RHOU: ExTRI2; PMID 30654518
- ABCC3: HTRI, TRRUST, DoRothEA_A (2 up, 0 down); PMID 10772892, 17272513
- SCARB1: TFactS, NTNU Curated; PMID 12816880
- APP: ExTRI2, HTRI, TRRUST, DoRothEA_A (3 up, 0 down); PMID 8015372, 15673661, 18334759, 31945313
- P4HA1 (prolyl 4-hydroxylase subunit alpha 1): TRRUST; PMID 21829524
- DPPA2: ExTRI2; PMID 34958891
- ADAMTS5: ExTRI2; PMID 27600876
- ACTC1 (actin alpha cardiac muscle 1): TFactS, DoRothEA_A; PMID 15933209, 2123467, 9571041
- H19: ExTRI2 (2 up, 0 down); PMID 30523238, 28327666
- MDM2: ExTRI2, TRRUST; PMID 15550242, 17214373, 17634539, 18026875, 23584477, 30691044
- IER3: TFactS, GEREDB, NTNU Curated, DoRothEA_A (3 up, 0 down); PMID 10491, 11844788
- CTSD: ExTRI2, HTRI, TFactS, DoRothEA_A (3 up, 0 down); PMID 8195246, 9611253
- MDK: ExTRI2; PMID 25428991
- MTA1: ExTRI2, TRRUST (2 up, 0 down); PMID 21555589
- MUC1: NTNU Curated; PMID 17575006, 15849214
- ACER2: ExTRI2; PMID 33093451
- REN: GEREDB; PMID 12591615
- TINF2: TRRUST, SIGNOR, DoRothEA_A (2 up, 0 down); PMID 9399940, 21731707
- FAS: TRRUST, TFactS, NTNU Curated, DoRothEA_A (4 up, 0 down); PMID 22084312, 10022897, 10871852, 9261184, 9300785
- SLC23A2: ExTRI2; PMID 27932501
- GAST: HTRI, TRRUST, TFactS, DoRothEA_A (2 up, 0 down); PMID 7890769, 15613302, 2566164
- IFITM5: SIGNOR (2 up, 0 down); PMID 23530031
- FDX1: TFactS
- XPC: TRRUST, NTNU Curated; PMID 19934262, 21507255
- ADAM23: TRRUST; PMID 20851106
- KDR: ExTRI2, HTRI, TRRUST, NTNU Curated, DoRothEA_A (4 up, 2 down); PMID 16678129, 16574784, 14684628, 28283889, 26405298
- KLF4: ExTRI2, NTNU Curated (3 up, 0 down); PMID 19168719, 22337869, 15051827
- SERPINB5: TRRUST, NTNU Curated (3 up, 0 down); PMID 17376297
- AR: TRRUST, TFactS, NTNU Curated, DoRothEA_A (3 up, 0 down); PMID 15661808, 18430409, 10773882, 8864062
- ITGB2 (integrin subunit beta 2): TRRUST, NTNU Curated; PMID 8670251, 9582348
- DCAF6: ExTRI2, TFactS; PMID 17984071
- IRF5: ExTRI2, TRRUST (2 up, 0 down); PMID 20127100, 27484157
- ALDOA: TFactS, DoRothEA_A (2 up, 0 down); PMID 8524331
- TK1 (thymidine kinase 1): TRRUST, TFactS, GEREDB; PMID 10502302, 17192405
- SOX9: TRRUST, NTNU Curated, Pavlidis2021 (2 up, 0 down); PMID 17289023
- MYOD1: TFactS
- PPL: TRRUST, DoRothEA_A (2 up, 0 down); PMID 19583808
- MYBL2: TRRUST, NTNU Curated, DoRothEA_A; PMID 15922873
- SMPD1: HTRI, TRRUST, GEREDB, DoRothEA_A (3 up, 0 down); PMID 10224156
- LAMA1: TRRUST, TFactS, NTNU Curated; PMID 17141338, 12519763
- IVL: HTRI, TRRUST, TFactS, GEREDB, NTNU Curated, DoRothEA_A (7 up, 0 down); PMID 9512462, 15191537, 9895295, 16374477, 17882273, 15025563
- SYN1: ExTRI2, NTNU Curated (2 up, 0 down); PMID 23250796
- CAD: HTRI, NTNU Curated; PMID 12746293, 16675542
- AQP5: GEREDB, NTNU Curated (2 up, 0 down); PMID 18768929, 17097063
- SGK1 (serum/glucocorticoid regulated kinase 1): TFactS
- OPRK1: ExTRI2, NTNU Curated; PMID 12171913, 16612131
- SOD1: HTRI, TRRUST, TFactS, SIGNOR, NTNU Curated, DoRothEA_A (5 up, 2 down); PMID 8921911, 18608091, 9867871, 11724400, 24946209, 21056687
- ABCG1: ExTRI2, NTNU Curated (2 up, 0 down); PMID 22155456
- TNF: ExTRI2, HTRI, TRRUST, TFactS, GOA, CytReg, NTNU Curated, DoRothEA_A (20 up, 2 down); PMID 12759366, 10688670, 10913190, 27030318, 12560487, 18218727, 7918637, 1618817 and 6 more
- IL2: TRRUST, TFactS, CytReg, DoRothEA_A (3 up, 1 down); PMID 8814256, 12560487, 10656874
- ABCB1: HTRI, TRRUST, TFactS, SIGNOR, DoRothEA_A (5 up, 0 down); PMID 10644769, 7565762, 10860921, 8103518, 17363581
- KCNQ3: TRRUST, GEREDB, NTNU Curated (2 up, 0 down); PMID 20926649
- DNMT3A: TRRUST; PMID 15362956
- MCL1: ExTRI2, TFactS, GEREDB, NTNU Curated, DoRothEA_A (3 up, 0 down); PMID 18208354, 24858379, 25475012
- APBB1: NTNU Curated (2 up, 0 down); PMID 20091743
- VIM (vimentin): TRRUST, TFactS, GEREDB, NTNU Curated, DoRothEA_A (3 up, 1 down); PMID 12771217, 10777586
- NGB: NTNU Curated; PMID 22239089
- KRT16: TRRUST, TFactS, SIGNOR, DoRothEA_A (4 up, 0 down); PMID 12954631
- CAT (catalase): TRRUST, TFactS, DoRothEA_A (2 up, 0 down); PMID 11479230
- FASN: ExTRI2, NTNU Curated (2 up, 1 down); PMID 11368006, 22331133, 9191200, 9261184, 9649770, 10393239, 12440974, 17313375
- SQLE: ExTRI2; PMID 31356817, 28342963
- ACKR1: TFactS
- FYN: GEREDB; PMID 19131339
- CCNE1: NTNU Curated (2 up, 0 down); PMID 15818598, 16516150
- CYP11A1: TFactS, NTNU Curated, DoRothEA_A (3 up, 0 down); PMID 10459866, 20371701
- SELENOP: NTNU Curated; PMID 9361018
- IGF1R: ExTRI2, TRRUST, TFactS, NTNU Curated, DoRothEA_A (3 up, 0 down); PMID 15345673, 10982795, 10720440, 23864387
- RASSF1: TRRUST; PMID 19450668
- FMR1: HTRI, TRRUST, SIGNOR, DoRothEA_A (4 up, 0 down); PMID 16886907, 16500891, 10612627, 15175277, 9328468, 15479157
- LIPE: ExTRI2, NTNU Curated; PMID 16269451
- SKP2: HTRI, TRRUST, DoRothEA_A (2 up, 0 down); PMID 16883603, 19329185, 16969077
- ADRA2B: TRRUST, DoRothEA_A (2 up, 0 down); PMID 15037199
- LORICRIN: TRRUST; PMID 12200429
- CSH1: TFactS
- NOTCH1: NTNU Curated; PMID 24301524
- PNMT: TFactS, GEREDB, NTNU Curated (3 up, 0 down); PMID 10684, 20654592, 19539715, 10085109
- KCNQ5: NTNU Curated; PMID 24434641
- ECRG4: ExTRI2; PMID 28870864
- ACSS1 (acyl-CoA synthetase short chain family member 1): GEREDB; PMID 14960588
- RNLS: DoRothEA_A; PMID 25295465
- HPSE: ExTRI2; PMID 23649655
- DBF4: TRRUST; PMID 12420215
- ABCA2: NTNU Curated; PMID 12560508
- PTGIR: HTRI, TRRUST, DoRothEA_A (2 up, 0 down); PMID 19118563
- TPI1: TFactS, DoRothEA_A (2 up, 0 down); PMID 12760745
- ERVW-1: TRRUST; PMID 15888734
- LAMC1: NTNU Curated; PMID 12034813
- CYGB: GEREDB; PMID 16797742
- SNAP25: TRRUST, NTNU Curated; PMID 18194215
- PSEN1: ExTRI2, TRRUST, TFactS, GEREDB, DoRothEA_A; PMID 10446206
- JUN: TFactS, GEREDB, DoRothEA_A; PMID 20148354, 1406636, 8355696
- CXCR4 (C-X-C motif chemokine receptor 4): NTNU Curated; PMID 12791666
- NASP: GEREDB; PMID 16423470
- APOA1: HTRI, TRRUST, GEREDB, DoRothEA_A; PMID 10829013, 15375792, 11278817, 11121483
- PROC: TFactS, DoRothEA_A (2 up, 0 down); PMID 15933209
- CD1D: TRRUST; PMID 22419072
- F3: ExTRI2, HTRI, TRRUST, TFactS, NTNU Curated, DoRothEA_A (7 up, 0 down); PMID 8576248, 10707957, 9081693, 9198250, 15636197, 12483323, 7615158, 7876129 and 2 more
- CLEC2D: NTNU Curated; PMID 19127542
- PDGFC: TRRUST, TFactS, SIGNOR, DoRothEA_A (2 up, 0 down); PMID 15247255
- PAEP: ExTRI2, HTRI, NTNU Curated; PMID 11369448, 24060634
- PEBP1 (phosphatidylethanolamine binding protein 1): GEREDB, NTNU Curated; PMID 9105667, 24386147
- CSNK2A1: TRRUST, TFactS, DoRothEA_A (2 up, 0 down); PMID 19027835
- SLC19A1: HTRI, TRRUST, SIGNOR, DoRothEA_A (4 up, 0 down); PMID 15652157
- TH: TRRUST, TFactS, NTNU Curated; PMID 20124442, 20100814, 14651963, 12670703
- HSD17B11: TRRUST; PMID 21549806
- MS4A1: NTNU Curated; PMID 20686505
- TTF1: ExTRI2, NTNU Curated (2 up, 0 down); PMID 21784970, 19037882
- FHL2: ExTRI2, NTNU Curated (2 up, 0 down); PMID 20607723
- GSN: NTNU Curated; PMID 17257588
- GIPR: TRRUST, TFactS, NTNU Curated (2 up, 0 down); PMID 16087722, 16403775
- SCTR: HTRI, TRRUST, GEREDB, NTNU Curated, DoRothEA_A (2 up, 0 down); PMID 14645499, 23168245
- GPC3: GEREDB, NTNU Curated; PMID 9651473
- HDLBP: TFactS; PMID 11145566
- CPOX: TFactS
- CA9: ExTRI2, HTRI, TRRUST, DoRothEA_A (3 up, 0 down); PMID 11672442, 16270297, 12615703, 29100428
- TNFAIP1: GEREDB; PMID 19593659
- TIMP2 (TIMP metallopeptidase inhibitor 2): TRRUST, TFactS, NTNU Curated, DoRothEA_A; PMID 10764764, 16275157, 15691353
- GDF15: NTNU Curated (3 up, 0 down); PMID 11445565, 20230799
- POLD1: TRRUST, GEREDB; PMID 11375983, 9030545
- SLC19A3: ExTRI2, TRRUST, SIGNOR, DoRothEA_A (4 up, 0 down); PMID 15217784, 23989004, 24525018
- AKR1C3: NTNU Curated; PMID 15814298
- HCN4: TRRUST, GEREDB; PMID 19471099
- BBC3: NTNU Curated (8 up, 0 down); PMID 15489892, 15790310, 18579560, 18811981
- THBS1: TFactS
- FLG (filaggrin): NTNU Curated; PMID 16691198
- NANOG: ExTRI2, GEREDB; PMID 16541131, 28823121
- NR3C1: TFactS, GEREDB, NTNU Curated, DoRothEA_A (4 up, 0 down); PMID 12039077, 15249123, 14962081
- HOXA4: TFactS
- KCNQ2: TRRUST, GEREDB, NTNU Curated (2 up, 0 down); PMID 20926649
- MMRN1: TRRUST; PMID 15631312
- MICA: TRRUST; PMID 19139882
- COX4I1: TFactS
- IL21R: HTRI, NTNU Curated; PMID 16260592
- ID1: SIGNOR (2 up, 0 down); PMID 18025157
- TNFSF10 (TNF superfamily member 10): ExTRI2, TRRUST, CytReg, NTNU Curated, DoRothEA_A (8 up, 5 down); PMID 21603612, 17047073, 18701496, 20150555, 22415975, 26333348
- GCK: ExTRI2, TFactS, NTNU Curated (2 up, 0 down); PMID 17686483, 17446237
- ABCA1: ExTRI2, TRRUST, NTNU Curated (2 up, 0 down); PMID 11264984, 17887732, 10884428, 21257755, 22711909, 24462860
- H4C14: HTRI, TRRUST; PMID 7779811
- NRG1 (neuregulin 1): ExTRI2; PMID 26886748
- F13A1: TFactS
- HMGA1: ExTRI2, TRRUST (2 up, 0 down); PMID 17510387, 22389255, 25572132
- YY1: TRRUST, TFactS, DoRothEA_A (2 up, 0 down); PMID 22553354
- GADD45A: ExTRI2; PMID 24940746
- B3GAT3: NTNU Curated; PMID 16807373
- ENG: ExTRI2, TRRUST, SIGNOR, GEREDB (4 up, 0 down); PMID 21146604, 11432852, 12228247
- ACTA1: TFactS, DoRothEA_A; PMID 15933209, 12760745, 9571041
- CRYAA: ExTRI2; PMID 28755661
- HSPB1: ExTRI2, HTRI, DoRothEA_A (2 up, 0 down); PMID 9328340, 27179757, 29749377
- SMARCA1: TRRUST, NTNU Curated; PMID 18243132
- KISS1: ExTRI2, TRRUST (3 up, 0 down); PMID 16260418, 16964286, 32966555
- TXLNG: NTNU Curated; PMID 23463631
- PSMB5 (proteasome 20S subunit beta 5): TFactS
- HSPB8: ExTRI2; PMID 24606123
- ATP1A1: TFactS
- GJA5: TFactS, GEREDB, NTNU Curated (2 up, 0 down); PMID 18463230, 17050003, 11890673, 15537493
- POLA1: TFactS; PMID 11004506
- CYP27A1: TRRUST, TFactS, SIGNOR, DoRothEA_A (5 up, 0 down); PMID 11867220
- COL3A1: NTNU Curated; PMID 11348466
- CYP19A1: ExTRI2, HTRI, TRRUST, TFactS, NTNU Curated, DoRothEA_A (2 up, 0 down); PMID 9865725, 15072557, 22315456
- P2RX7: NTNU Curated; PMID 23139414
- CYCS: TFactS, NTNU Curated; PMID 11279044
- PRDX6: ExTRI2; PMID 30413111, 22113199
- EGR1: TRRUST, TFactS, NTNU Curated, DoRothEA_A (3 up, 0 down); PMID 8349585, 10826704
- MT2A: TFactS
- TRIM25: TFactS
- GNAI2: NTNU Curated; PMID 24580717
- TM7SF2: TFactS; PMID 20138239
- TGFA: HTRI, TRRUST, TFactS, DoRothEA_A; PMID 10828826
- DMD: NTNU Curated, Pavlidis2021 (1 up, 1 down); PMID 15550398, 27143785
- ETV2: GEREDB, NTNU Curated (2 up, 0 down); PMID 15780752
- DAXX: NTNU Curated; PMID 23295648
- COL8A1: GEREDB; PMID 19168440
- HSD3B1: HTRI, TRRUST, DoRothEA_A (2 up, 0 down); PMID 8584035
- TPMT: ExTRI2, HTRI, TRRUST, NTNU Curated, DoRothEA_A (2 up, 0 down); PMID 20350137, 9780226
- CPTP: ExTRI2; PMID 35982909
- CDK4: TRRUST, GEREDB; PMID 19017637
- IGFBP1: ExTRI2, HTRI, TRRUST, TFactS, GEREDB, DoRothEA_A (2 up, 0 down); PMID 8544848, 2849945, 9329821, 29273682
- GAD2: TFactS
- TOP2B: ExTRI2, GEREDB (2 up, 0 down); PMID 12197834, 24801450, 26518113
- ELMO3: TRRUST, GEREDB (2 up, 0 down); PMID 20127720
- SPN: HTRI, TRRUST, TFactS, DoRothEA_A (2 up, 0 down); PMID 8055899
- SOX3 (SRY-box transcription factor 3): ExTRI2, TRRUST, GEREDB, NTNU Curated; PMID 15656994, 19799567
- GPX4: ExTRI2; PMID 37324938
- MGMT: ExTRI2, TRRUST, GEREDB (2 up, 1 down); PMID 22675172, 19846904, 27384876, 34017393
- MAT2B: TRRUST, TFactS, DoRothEA_A (2 up, 0 down); PMID 11337507
- ACSL4: ExTRI2, Pavlidis2021 (4 up, 0 down); PMID 23376217, 36899378, 30737476
- SCNN1A: SIGNOR, GEREDB, NTNU Curated (2 up, 0 down); PMID 12684058, 23804453
- GATA1: GEREDB; PMID 7858429, 18195733
- LIN28A: NTNU Curated; PMID 23318446
- LTC4S: HTRI, TRRUST, TFactS, DoRothEA_A (2 up, 0 down); PMID 10919991, 10722737
- MMP2: ExTRI2, HTRI, TRRUST, TFactS, NTNU Curated, DoRothEA_A (6 up, 1 down); PMID 19061309, 10506168, 21469139, 15317818, 19853299, 21045016, 16575904, 34793827 and 5 more
- UGT1A4: ExTRI2, HTRI, TRRUST, SIGNOR, GEREDB, DoRothEA_A (5 up, 0 down); PMID 19546240
- CGA: TFactS
- GRIN1: TRRUST, TFactS; PMID 15950782
- GYPB: TFactS
- COL2A1: TRRUST, TFactS, NTNU Curated, DoRothEA_A (3 up, 2 down); PMID 12888570, 18065760
- KCNN3: GEREDB, NTNU Curated (2 up, 0 down); PMID 20682843
- CD248: ExTRI2, GEREDB; PMID 18813310, 31746054
- CYP1A1: ExTRI2, TFactS, NTNU Curated (3 up, 0 down); PMID 1356762, 9651398, 31199573
- ADAM17: HTRI, TRRUST, DoRothEA_A (2 up, 0 down); PMID 19772640, 22705645
- CADM1 (cell adhesion molecule 1): SIGNOR (2 up, 0 down); PMID 18794147
- ATP1A3: TFactS, DoRothEA_A (2 up, 0 down); PMID 15462673
- CDK5: ExTRI2, NTNU Curated (2 up, 0 down); PMID 19437621, 32517647
- ATP2A2 (ATPase sarcoplasmic/endoplasmic reticulum Ca2+ transporting 2): HTRI, TRRUST, DoRothEA_A (2 up, 0 down); PMID 17597815, 14613864
- HTT: TRRUST, DoRothEA_A (2 up, 0 down); PMID 22399227
- TWIST1: NTNU Curated; PMID 17157810
- DHFR: ExTRI2, HTRI, TFactS, NTNU Curated (9 up, 4 down); PMID 1834700, 3945313, 8622648, 11158299, 11389717, 12788094, 1597451, 1740417 and 6 more
- DRG2: HTRI, TRRUST, NTNU Curated, DoRothEA_A; PMID 21296692
- HPN: GEREDB, NTNU Curated; PMID 10411637
- SREBF2: ExTRI2, NTNU Curated (3 up, 0 down); PMID 19808779
- BLMH: HTRI, TRRUST, DoRothEA_A (2 up, 0 down); PMID 21190945
- TNFSF13: NTNU Curated; PMID 22296504
- SLC39A8: TRRUST; PMID 18556457
- ACO1: TRRUST, NTNU Curated; PMID 16886906
- SLC1A5: GEREDB; PMID 10777688
- IRF3 (interferon regulatory factor 3): NTNU Curated (3 up, 0 down); PMID 22307793, 22464952
- PDGFA: ExTRI2, HTRI, NTNU Curated (4 up, 0 down); PMID 7499234, 22964636, 11823426, 27588483
- RANBP1: ExTRI2; PMID 31163384
- IFITM3: NTNU Curated; PMID 12192045
- IL4: GEREDB; PMID 14603527
- NDUFV2: TRRUST, SIGNOR, GEREDB (4 up, 0 down); PMID 17786189
- CERS2: TRRUST, DoRothEA_A (2 up, 0 down); PMID 22169644
- GRIA2: NTNU Curated (2 up, 0 down); PMID 23389038, 21948504
- PADI3 (peptidyl arginine deiminase 3): HTRI, TRRUST, GEREDB, DoRothEA_A; PMID 16671893
- LDLR: HTRI, TRRUST, TFactS, NTNU Curated, DoRothEA_A (5 up, 0 down); PMID 11792717, 16303770, 10224053, 14998783, 7597088
- NFKB1: TRRUST, DoRothEA_A (2 up, 0 down); PMID 20538607, 9151857
- VEGFA: ExTRI2, HTRI, TRRUST, TFactS, NTNU Curated, DoRothEA_A (54 up, 6 down); PMID 14647449, 10581162, 12429844, 15217947, 15342781, 16540671, 16982770, 21115498 and 54 more
- SMAD3: TFactS, NTNU Curated; PMID 20739403
- INSR: TRRUST, DoRothEA_A (2 up, 0 down); PMID 1311316, 16707431, 7983788
- RRM1: GEREDB, NTNU Curated; PMID 7557993
- KEAP1: NTNU Curated; PMID 23047008
- XIAP: TRRUST, DoRothEA_A (2 up, 0 down); PMID 17121920
- PLAT: HTRI, TRRUST, TFactS, GEREDB, DoRothEA_A; PMID 18419748, 21437359, 9851700, 10452548
- HIF1A: ExTRI2, NTNU Curated; PMID 19801684, 24451260
- HMOX1: ExTRI2, TFactS, NTNU Curated; PMID 20351094, 17567933, 33803317
- LRP2: TFactS, GEREDB (2 up, 0 down); PMID 11255015
- ADGRE5: HTRI, TRRUST, GEREDB, DoRothEA_A (2 up, 0 down); PMID 18329191
- ADAMTS4: ExTRI2, NTNU Curated (3 up, 0 down); PMID 22065068, 27600876
- SLC5A8: ExTRI2, TRRUST, SIGNOR, GEREDB (5 up, 0 down); PMID 20082847
- VWF: ExTRI2; PMID 30665023
- VAMP2: HTRI, TRRUST, TFactS, DoRothEA_A (3 up, 0 down); PMID 8774732
- HLA-DRB1: NTNU Curated; PMID 20515942, 14561739
- TGFBR2: TRRUST, TFactS, NTNU Curated, DoRothEA_A (2 up, 1 down); PMID 10982796, 11687969, 22028617
- PPP2R2B: TRRUST; PMID 20533062
- DKK1: ExTRI2; PMID 35249365
- FLNA: NTNU Curated (2 up, 0 down); PMID 12324467, 16797880
- ITGA5: HTRI, TRRUST, TFactS, GEREDB, DoRothEA_A (3 up, 0 down); PMID 18775869, 20100814, 15825163
- KLF5: ExTRI2, TFactS; PMID 27638782
- RASGRP1 (RAS guanyl releasing protein 1): ExTRI2; PMID 29655291
- CASP8: TFactS; PMID 10670
- ABCC8: TFactS, GEREDB; PMID 10373428
- MFN2: NTNU Curated; PMID 22253285
- SMAD4: TFactS, DoRothEA_A; PMID 21421563
- LHCGR: ExTRI2, HTRI, TFactS, NTNU Curated, DoRothEA_A (2 up, 1 down); PMID 8756564, 12972613, 15788387
- PTPRB: ExTRI2; PMID 29894844
- KLK3 (kallikrein related peptidase 3): HTRI, TRRUST, SIGNOR, DoRothEA_A (4 up, 0 down); PMID 15708372
- SIRT1: NTNU Curated; PMID 23843607, 23704280
- SNAI2: NTNU Curated; PMID 17525203
- CENPW: HTRI, TRRUST, GEREDB, NTNU Curated, DoRothEA_A; PMID 20180024
- PROM1: TRRUST, NTNU Curated (2 up, 0 down); PMID 22945648
- IRS2: HTRI, TRRUST, DoRothEA_A (2 up, 0 down); PMID 19875459, 19755487
- PTGER4: ExTRI2, GEREDB, NTNU Curated (5 up, 1 down); PMID 18346464, 14634592, 19934343
- MAOB: ExTRI2, HTRI, TRRUST, SIGNOR, NTNU Curated, DoRothEA_A (3 up, 0 down); PMID 11259630, 20980443, 12855685, 30004136
- ADH5: NTNU Curated; PMID 9867805, 12004059
- DDIT4: GEREDB, NTNU Curated; PMID 15180327, 17307335
- TNFSF14: TRRUST, CytReg, DoRothEA_A (4 up, 0 down); PMID 12215452
- HMGCR: ExTRI2; PMID 23315940, 28342963
- DBH: TFactS, NTNU Curated, DoRothEA_A (3 up, 0 down); PMID 10151, 9763470, 8753872, 9341190
- KRT19: TRRUST, TFactS, DoRothEA_A (3 up, 0 down); PMID 10859317
- ITGAM: TFactS
- TNNT1: NTNU Curated; PMID 22564704
- MUC6: TRRUST; PMID 15979574
- COL1A2: TFactS, NTNU Curated, DoRothEA_A (2 up, 0 down); PMID 22049076, 11114293, 12760745
- CREB1: ExTRI2, TRRUST, NTNU Curated (7 up, 0 down); PMID 17937658, 11870072
- IFNG: CytReg; PMID 8756632
- SLC3A2: ExTRI2, TRRUST, GEREDB; PMID 17023546, 2789062
- PLD1: NTNU Curated (2 up, 0 down); PMID 19994725
- ACP5: GEREDB; PMID 10687861
- FOSL1: NTNU Curated, DoRothEA_A; PMID 16288017
- RNASE2: GEREDB, NTNU Curated (2 up, 0 down); PMID 17927842, 19115260
- ZBTB14: GEREDB; PMID 9618270
- CD99: HTRI, TRRUST, TFactS, NTNU Curated, DoRothEA_A (3 up, 0 down); PMID 8460398, 17473187, 22083306
- ICAM1: ExTRI2, TRRUST, NTNU Curated (2 up, 0 down); PMID 15480988, 23098564, 15860735, 28104396
- ADIPOQ (adiponectin, C1Q and collagen domain containing): TRRUST, NTNU Curated, DoRothEA_A (3 up, 0 down); PMID 12378384
- CYP17A1: TRRUST, TFactS, DoRothEA_A (2 up, 0 down); PMID 11379008, 11463853
- HMGA2: TRRUST, TFactS, GEREDB, NTNU Curated, DoRothEA_A; PMID 11802722, 10558886, 10471823
- FXR2: ExTRI2, TRRUST, DoRothEA_A (3 up, 0 down); PMID 16886907

Repressed targets (98):
- ERBB3 (erb-b2 receptor tyrosine kinase 3): ExTRI2; PMID 26886748
- GADD45GIP1 (GADD45G interacting protein 1): ExTRI2; PMID 25361083
- TNFRSF10A (TNF receptor superfamily member 10a): ExTRI2; PMID 29473798
- NR2F1 (nuclear receptor subfamily 2 group F member 1): ExTRI2; PMID 12943729
- SLC9A3 (solute carrier family 9 member A3): HTRI, SIGNOR, NTNU Curated (2 up, 1 down); PMID 16464174, 16760259
- EPOR (erythropoietin receptor): TRRUST, TFactS, DoRothEA_A (1 up, 2 down); PMID 8521844, 23577103, 7659529
- LHB (luteinizing hormone subunit beta): NTNU Curated (1 up, 2 down); PMID 11682622, 14988433, 12039067
- PMAIP1 (phorbol-12-myristate-13-acetate-induced protein 1): NTNU Curated; PMID 22718761
- CUL4A (cullin 4A): ExTRI2; PMID 33895141
- PTX3 (pentraxin 3): TFactS
- PPP2CA (protein phosphatase 2 catalytic subunit alpha): NTNU Curated; PMID 19750005
- PTPN6 (protein tyrosine phosphatase non-receptor type 6): ExTRI2; PMID 18948549
- DCK (deoxycytidine kinase): HTRI, TRRUST, TFactS, NTNU Curated, DoRothEA_A (1 up, 1 down); PMID 14514691, 20544528

Regulator: SP1 (Sp1 transcription factor)
